GPD1 (SGD:S000002180)
GO-CAM causal activity model. Organism: Saccharomyces cerevisiae S288C.

Annotated activities:
- GPD1 has glycerol-3-phosphate dehydrogenase [NAD(P)+] activity [PMID 8196651]
- GPD1 acts in intracellular accumulation of glycerol [PMID 8196651]
- GPD1 acts in protein import into peroxisome matrix [PMID 26276932]
Other statements:
- GPD1 (located in cytosol) [PMID 15210723]
- GPD1 (located in mitochondrion) [PMID 24769239]
- GPD1 (located in nucleus) [PMID 20026609]
- GPD1 (located in peroxisome) [PMID 15210723]